Rrf2 family transcriptional regulator, cysteine metabolism repressor
KEGG ortholog K17472
Symbol: cymR

## Functional classification
- KEGG Orthology (KO) > Brite Hierarchies > Protein families: genetic information processing > Transcription factors
- Transcription factors > Prokaryotic type > Helix-turn-helix > Rrf2 family

## Genes in model organisms
- Bacillus subtilis subsp. subtilis 168: cymR

## Cross-references
- COG: COG1959

## References
- Choi SY et al. The global regulator Spx functions in the control of organosulfur metabolism in Bacillus subtilis. J Bacteriol 188:5741-51 (2006) PMID:16885442
- Hullo MF et al. Conversion of methionine to cysteine in Bacillus subtilis and its regulation. J Bacteriol 189:187-97 (2007) PMID:17056751
- Tanous C et al. The CymR regulator in complex with the enzyme CysK controls cysteine metabolism in Bacillus subtilis. J Biol Chem 283:35551-60 (2008) PMID:18974048
